# GAS1+PTCH1
Organism: Homo sapiens
Identifier: complex of P54826_Q13635

Regulation collected from pathway and interaction resources:
- Signalling regulators without a cited paper, each acts on GAS1+PTCH1: DHH, IHH, SHH [CellPhoneDB]

Intercellular roles and location: adhesion, cell adhesion, cell surface, plasma membrane, receptor, transmembrane